MNXR113058: fluoroacetyl-CoA hydrolase

Reaction: fluoroacetate (MNXM1475) + H(+) (MNXM1) + CoA (MNXM727276) = fluoroacetyl-CoA (MNXM5161) + H2O (WATER)
Mass and charge balanced.
Compounds:
- fluoroacetate (MNXM1475; chebi:18172), C2H2FO2, charge -1, SMILES O=C([O-])CF
- H(+) (MNXM1; mnx:PROTON), H, charge 1, SMILES [H+]
- CoA (MNXM727276; chebi:57287), C21H32N7O16P3S, charge -4, SMILES CC(C)(COP(=O)([O-])OP(=O)([O-])OC[C@H]1O[C@@H](N2C=NC3=C2N=CN=C3N)[C@H](O)[C@@H]1OP(=O)([O-])[O-])[C@@H](O)C(=O)NCCC(=O)NCCS
- fluoroacetyl-CoA (MNXM5161; chebi:61623), C23H33FN7O17P3S, charge -4, SMILES CC(C)(COP(=O)([O-])OP(=O)([O-])OC[C@H]1O[C@@H](N2C=NC3=C2N=CN=C3N)[C@H](O)[C@@H]1OP(=O)([O-])[O-])[C@@H](O)C(=O)NCCC(=O)NCCSC(=O)CF
- H2O (WATER; mnx:WATER), H2O, charge 0, SMILES [H]O[H]
EC numbers: 3.1.2.29 (fluoroacetyl-CoA thioesterase)

The same reaction in each source database:
- KEGG R09643 (fluoroacetyl-CoA hydrolase): Fluoroacetyl-CoA + H2O <=> Fluoroacetate + CoA
- MetaCyc RXN-11749: fluoroacetyl-CoA + H2O => H+ + fluoroacetate + coenzyme A
- Rhea 28542: fluoroacetyl-CoA + H2O = fluoroacetate + CoA + H(+)
- ModelSEED rxn16487 (fluoroacetyl-CoA hydrolase; R09643; fluoroacetyl-CoA thioesterase): H2O + Fluoroacetyl-CoA = CoA + H+ + HFA
